MNXR148746: Variant-surface-glycoprotein-1,2-didecanoyl-sn-phosphatidyl-inositol inositolphosphohydrolase

Reaction: 1,2-ditetradecanoyl-sn-glycerol (MNXM6584) + Soluble variant-surface-glycoprotein (MNXM740193) = Variant-surface-glycoprotein 1,2-dimyristyl-sn-phosphatidylinositol (MNXM728065)
Not balanced or not checked.
Compounds:
- 1,2-ditetradecanoyl-sn-glycerol (MNXM6584; chebi:80651), C31H60O5, charge 0, SMILES CCCCCCCCCCCCCC(=O)OC[C@H](CO)OC(=O)CCCCCCCCCCCCC
- Soluble variant-surface-glycoprotein (MNXM740193; seedM:cpd12525)
- Variant-surface-glycoprotein 1,2-dimyristyl-sn-phosphatidylinositol (MNXM728065; seedM:cpd16313)
EC numbers: 4.6.1.14 (glycosylphosphatidylinositol diacylglycerol-lyase)

The same reaction in each source database:
- ModelSEED rxn11607 (Variant-surface-glycoprotein-1,2-didecanoyl-sn-phosphatidyl-inositol inositolphosphohydrolase; R04459): Variant-surface-glycoprotein 1,2-dimyristyl-sn-phosphatidylinositol = Soluble variant-surface-glycoprotein + 1,2-Dimyristyl-sn-glycerol
